Ligand: CELSR3
Organism: Homo sapiens
Protein name: Cadherin EGF LAG seven-pass G-type receptor 3

Receptors in cell-cell communication lists:
- CELSR3 (Cadherin EGF LAG seven-pass G-type receptor 3): listed by ConnectomeDB2025, ICELLNET v2; inferred from the human pair; PMID 17618280, 28968187
- RYK (Inactive tyrosine-protein kinase RYK): listed by NicheNet v1; predicted